Curated chemical-gene interactions, Comparative Toxicogenomics Database
Organism: Rattus norvegicus

Effects on cell and tissue processes:
- [paclobutrazol affects amino acid metabolic process] which results in increased abundance of the compound, in Urine (PMID 35298131)

Compound: 3-hydroxybenzeneacetic acid (MeSH C008069)
